# SMURF2-SMAD3-SnoN complex, TGF(beta)-dependent

Organism: Homo sapiens

## Subunits
Ski-like protein (SKIL, UniProt P12757). May have regulatory role in cell division or differentiation in response to extracellular signals.
Mothers against decapentaplegic homolog 3 (SMAD3, UniProt P84022). Receptor-regulated SMAD (R-SMAD) that is an intracellular signal transducer and transcriptional modulator activated by TGF-beta (transforming growth factor) and activin type 1 receptor kinases. Binds the TRE element in the promoter region of many genes that are regulated by TGF-beta and, on formation of the SMAD3/SMAD4 complex, activates transcription. Also can form a SMAD3/SMAD4/JUN/FOS complex at the AP-1/SMAD site to regulate TGF-beta-mediated transcription. Has an inhibitory effect on wound healing probably by modulating both growth and migration of primary keratinocytes and by altering the TGF-mediated chemotaxis of monocytes. This effect on wound healing appears to be hormone-sensitive. Regulator of chondrogenesis and osteogenesis and inhibits early healing of bone fractures. Positively regulates PDPK1 kinase activity by stimulating its dissociation from the 14-3-3 protein YWHAQ which acts as a negative regulator.
E3 ubiquitin-protein ligase SMURF2 (SMURF2, UniProt Q9HAU4), EC 6.3.2.-. E3 ubiquitin-protein ligase which accepts ubiquitin from an E2 ubiquitin-conjugating enzyme in the form of a thioester and then directly transfers the ubiquitin to targeted substrates. Interacts with SMAD1 and SMAD7 in order to trigger their ubiquitination and proteasome-dependent degradation. In addition, interaction with SMAD7 activates autocatalytic degradation, which is prevented by interaction with SCYE1. Forms a stable complex with the TGF-beta receptor-mediated phosphorylated SMAD2 and SMAD3. In this way, SMAD2 may recruit substrates, such as SNON, for ubiquitin-mediated degradation. Enhances the inhibitory activity of SMAD7 and reduces the transcriptional activity of SMAD2. Coexpression of SMURF2 with SMAD1 results in considerable decrease in steady-state level of SMAD1 protein and a smaller decrease of SMAD2 level